Scheme of part of the central metabolism of E
Can the whole be less than the sum of its parts? Pathway analysis in genome-scale metabolic networks using elementary flux patterns. Christoph Kaleta, et al. Genome Res. 2009 Oct;19(10):1872-1883. PMC2765277, F3

Scheme of part of the central metabolism of E. coli, which is here studied as a subnetwork of a genome-scale network. A list of abbreviations can be found in Supplemental materials S2 and S3.

Possible Homo sapiens genes, matched automatically to the figure's text: CIT, MAL, ASPA
